FAD biosynthesis in Methanocaldococcus infernus (strain DSM 11812 / JCM 15783 / ME)

Class: Cofactor biosynthesis

Sub-pathway: FAD from FMN
Step 1 of 1: FAD synthase, gene ribL (Metin_0050), UniProt D5VUB0, EC 2.7.7.2
  FMN + ATP + H(+) = FAD + diphosphate [RHEA:17237]
  Cofactors: a divalent metal cation
  Function: Catalyzes the transfer of the AMP portion of ATP to flavin mononucleotide (FMN) to produce flavin adenine dinucleotide (FAD) coenzyme.
  Evidence for the pathway: by sequence model
